# MALT1 oligomer complex (Mucosa-associated lymphoid tissue lymphoma translocation protein 1, MALT1, UniProt Q9UDY8)

Organism: Homo sapiens
EC: 3.4.22.-

## Function
Enhances BCL10-induced activation of NF-kappa-B. Involved in nuclear export of BCL10. Binds to TRAF6, inducing TRAF6 oligomerization and activation of its ligase activity. Has ubiquitin ligase activity. MALT1-dependent BCL10 cleavage plays an important role in T-cell antigen receptor-induced integrin adhesion.